# hk atpase
Organism: Homo sapiens
Source: HGNC, functional category of intercellular communication
Parent category: transporter

Members (3):
ATP12A, ATP4A, ATP4B